Cilia-dependent and independent activation of Gli proteins
Distinct Activities of Gli1 and Gli2 in the Absence of Ift88 and the Primary Cilia. Yuan Wang, et al. J Dev Biol. 2019 Mar;7(1):5. PMC6473256, Figure 8

Cilia-dependent and independent activation of Gli proteins. Both Gli1 and Gli2 are activated by Smo-mediated Sonic hedgehog (Shh) pathway inside the cilia, leading to maximal activation (thick arrows) of target gene transcription (Foxa2). Outside of the cilia, Smo partially activates Gli1 and lower levels of transcriptional response (arrows with dashed lines, Nkx2.2 and Olig2). There is no direct evidence for cilia-independent Gli2 activation, but this possibility cannot be completely ruled out yet.

Candidate Homo sapiens genes, from OCR of the figure and alias matching: PTCH1, SHH, SUFU, GLI1, GLI2, SMO, OLIG2, FOXA2
